MAF: innate immunity interactions
Curated in InnateDB. Organism: Homo sapiens.

GATA3 interacts with MAF (physical association; MAF dna). chromatin immunoprecipitation assay, T-helper 1 cell, peripheral blood, PMID 23232398
MAF interacts with CREB1 (physical association; MAF dna). chromatin immunoprecipitation assays, embryonic kidney cell line, PMID 15753290
MAF interacts with STAT5A (physical association; MAF dna). chromatin immunoprecipitation assay, CD4-positive, alpha-beta T cell, peripheral blood mononuclear cell, PMID 21876034
MAF interacts with STAT5B (physical association; MAF dna). chromatin immunoprecipitation assay, CD4-positive, alpha-beta T cell, peripheral blood mononuclear cell, PMID 21876034
TBX21 interacts with MAF (physical association; MAF dna). chromatin immunoprecipitation assay, T-helper 1 cell, peripheral blood, PMID 23232398